SBML model, repository COVID-19-Causal-Reasoning/CovidPathways: Virus_replication_cycle_stable (part 2 of 2)

Organism: Severe acute respiratory syndrome coronavirus 2

- Orf7a_ROUGH ENDOPLASMIC RETICULUM: level 1 if sa2105 = 1 and csa428 = 1; otherwise 0
   inputs: Orf7a (+)ss sgmRNA_rna (activates), Host translation complex_complex_ROUGH ENDOPLASMIC RETICULUM (activates)
   PMID 31226023, PMID 27712623
- Orf7b_ROUGH ENDOPLASMIC RETICULUM: level 1 if sa2106 = 1 and csa428 = 1; otherwise 0
   inputs: Orf7b (+)ss sgmRNA_rna (activates), Host translation complex_complex_ROUGH ENDOPLASMIC RETICULUM (activates)
   PMID 31226023, PMID 27712623
- Orf14_ROUGH ENDOPLASMIC RETICULUM: level 1 if sa2110 = 1 and csa428 = 1; otherwise 0
   inputs: Orf14 (+)ss sgmRNA_rna (activates), Host translation complex_complex_ROUGH ENDOPLASMIC RETICULUM (activates)
   PMID 31226023, PMID 27712623
- Orf9b_ROUGH ENDOPLASMIC RETICULUM: level 1 if sa2109 = 1 and csa428 = 1; otherwise 0
   inputs: Orf9b (+)ss sgmRNA_rna (activates), Host translation complex_complex_ROUGH ENDOPLASMIC RETICULUM (activates)
   PMID 31226023, PMID 27712623
- Orf8_ROUGH ENDOPLASMIC RETICULUM: level 1 if sa2107 = 1 and csa428 = 1; otherwise 0
   inputs: Orf8 (+)ss sgmRNA_rna (activates), Host translation complex_complex_ROUGH ENDOPLASMIC RETICULUM (activates)
   PMID 31226023, PMID 27712623
- N_EPITHELIAL CELL (sa1887): level 1 if sa1685 = 1; otherwise 0
   inputs: N_EPITHELIAL CELL (sa1685) (activates)
   PMID 28720894
- M_ER-GOLGI INTERMEDIATE COMPLEX: level 1 if sa1686 = 1; otherwise 0
   inputs: M_ROUGH ENDOPLASMIC RETICULUM (activates)
   PMID 31226023
- E_ER-GOLGI INTERMEDIATE COMPLEX: level 1 if sa1687 = 1; otherwise 0
   inputs: E_ROUGH ENDOPLASMIC RETICULUM (activates)
   PMID 31226023
- S_ER-GOLGI INTERMEDIATE COMPLEX: level 1 if sa1688 = 1; otherwise 0
   inputs: S_ROUGH ENDOPLASMIC RETICULUM (activates)
   PMID 31226023
- N (+)ss sgmRNA_rna: level 1 if sa2354 = 1; otherwise 0
   inputs: N ds sgmRNA_rna (activates)
- Orf7a_SARS-CoV-2 (sa1986): level 1 if sa2245 = 1; otherwise 0
   inputs: Orf7a_ER-GOLGI INTERMEDIATE COMPLEX (activates)
   PMID 31226023
- S2_EPITHELIAL CELL (sa2063): level 1 if (sa1921 = 1 or sa1537 = 1) and csa368 = 1; otherwise 0
   inputs: ACE2:SPIKE complex_complex_EPITHELIAL CELL (csa368) (activates), FURIN (activates), TMPRSS2 (activates)
   PMID 32142651, PMID 32362314
- E_EPITHELIAL CELL: level 1 if csa374 = 1 and sa2023 = 1 and sa2024 = 1 and sa2025 = 1 and sa1601 = 1; otherwise 0
   inputs: Nucleocapsid_complex_SARS-CoV-2 (csa374) (activates), E_SARS-CoV-2 (sa2023) (activates), M_SARS-CoV-2 (sa2024) (activates), Orf7a_SARS-CoV-2 (sa2025) (activates), S2_EPITHELIAL CELL (sa1601) (activates)
   PMID 32142651, PMID 32094589, PMID 32047258
- M_EPITHELIAL CELL: level 1 if csa374 = 1 and sa2023 = 1 and sa2024 = 1 and sa2025 = 1 and sa1601 = 1; otherwise 0
   inputs: Nucleocapsid_complex_SARS-CoV-2 (csa374) (activates), E_SARS-CoV-2 (sa2023) (activates), M_SARS-CoV-2 (sa2024) (activates), Orf7a_SARS-CoV-2 (sa2025) (activates), S2_EPITHELIAL CELL (sa1601) (activates)
   PMID 32142651, PMID 32094589, PMID 32047258
- Orf7a_EPITHELIAL CELL: level 1 if csa374 = 1 and sa2023 = 1 and sa2024 = 1 and sa2025 = 1 and sa1601 = 1; otherwise 0
   inputs: Nucleocapsid_complex_SARS-CoV-2 (csa374) (activates), E_SARS-CoV-2 (sa2023) (activates), M_SARS-CoV-2 (sa2024) (activates), Orf7a_SARS-CoV-2 (sa2025) (activates), S2_EPITHELIAL CELL (sa1601) (activates)
   PMID 32142651, PMID 32094589, PMID 32047258
- Orf7a (+)ss sgmRNA_rna: level 1 if sa2346 = 1; otherwise 0
   inputs: Orf7a ds sgmRNA_rna (activates)
- Orf7b (+)ss sgmRNA_rna: level 1 if sa2352 = 1; otherwise 0
   inputs: Orf7b ds sgmRNA_rna (activates)
- Orf8 (+)ss sgmRNA_rna: level 1 if sa2349 = 1; otherwise 0
   inputs: Orf8 ds sgmRNA_rna (activates)
- Orf9b (+)ss sgmRNA_rna: level 1 if sa2350 = 1; otherwise 0
   inputs: Orf9b ds sgmRNA_rna (activates)
- Orf14 (+)ss sgmRNA_rna: level 1 if sa2351 = 1; otherwise 0
   inputs: Orf14 ds sgmRNA_rna (activates)
- E (+)ss sgmRNA_rna: level 1 if sa2344 = 1; otherwise 0
   inputs: E ds sgmRNA_rna (activates)
- S (+)ss sgmRNA_rna: level 1 if sa2345 = 1; otherwise 0
   inputs: S ds sgmRNA_rna (activates)
- M (+)ss sgmRNA_rna: level 1 if sa2343 = 1; otherwise 0
   inputs: M ds sgmRNA_rna (activates)
- Orf7a_ENDOSOME: level 1 if csa365 = 1 and sa2062 = 1 and sa2060 = 1 and sa2061 = 1 and sa2052 = 1; otherwise 0
   inputs: Nucleocapsid_complex_SARS-CoV-2 (csa365) (activates), E_SARS-CoV-2 (sa2062) (activates), Orf7a_SARS-CoV-2 (sa2060) (activates), M_SARS-CoV-2 (sa2061) (activates), S2_SARS-CoV-2 (sa2052) (activates)
   PMID 32142651, PMID 32047258
- M_ENDOSOME: level 1 if csa365 = 1 and sa2062 = 1 and sa2060 = 1 and sa2061 = 1 and sa2052 = 1; otherwise 0
   inputs: Nucleocapsid_complex_SARS-CoV-2 (csa365) (activates), E_SARS-CoV-2 (sa2062) (activates), Orf7a_SARS-CoV-2 (sa2060) (activates), M_SARS-CoV-2 (sa2061) (activates), S2_SARS-CoV-2 (sa2052) (activates)
   PMID 32142651, PMID 32047258
- (+)ss gRNA_rna_EPITHELIAL CELL (sa2153): level 1 if sa2342 = 1; otherwise 0
   inputs: ds gRNA_rna (activates)
- E_ENDOSOME: level 1 if csa365 = 1 and sa2062 = 1 and sa2060 = 1 and sa2061 = 1 and sa2052 = 1; otherwise 0
   inputs: Nucleocapsid_complex_SARS-CoV-2 (csa365) (activates), E_SARS-CoV-2 (sa2062) (activates), Orf7a_SARS-CoV-2 (sa2060) (activates), M_SARS-CoV-2 (sa2061) (activates), S2_SARS-CoV-2 (sa2052) (activates)
   PMID 32142651, PMID 32047258
- S2_SARS-CoV-2 (sa2052): level 1 if sa2188 = 1; otherwise 0
   inputs: S2_SARS-CoV-2 (sa2188) (activates)
   PMID 32047258
- S2_SARS-CoV-2 (sa2188): level 1 if (sa1524 = 1 or sa1525 = 1) and csa431 = 1; otherwise 0
   inputs: ACE2:SPIKE complex_complex_SARS-CoV-2 (activates), CTSB (activates), CTSL (activates)
   PMID 32142651
- Nsp12: level 1 if sa2229 = 1 and sa2241 = 1; otherwise 0
   inputs: pp1ab nsp6-16 (activates), Nsp5_EPITHELIAL CELL (sa2241) (activates)
   PMID 11907209
- Nsp13: level 1 if sa2229 = 1 and sa2241 = 1; otherwise 0
   inputs: pp1ab nsp6-16 (activates), Nsp5_EPITHELIAL CELL (sa2241) (activates)
   PMID 11907209
- Nsp16: level 1 if sa2229 = 1 and sa2241 = 1; otherwise 0
   inputs: pp1ab nsp6-16 (activates), Nsp5_EPITHELIAL CELL (sa2241) (activates)
   PMID 11907209
- Nsp10_EPITHELIAL CELL (sa2200): level 1 if sa2229 = 1 and sa2241 = 1; otherwise 0
   inputs: pp1ab nsp6-16 (activates), Nsp5_EPITHELIAL CELL (sa2241) (activates)
   PMID 11907209
- Nsp9_EPITHELIAL CELL (sa2201): level 1 if sa2229 = 1 and sa2241 = 1; otherwise 0
   inputs: pp1ab nsp6-16 (activates), Nsp5_EPITHELIAL CELL (sa2241) (activates)
   PMID 11907209
- Nsp8_EPITHELIAL CELL (sa2202): level 1 if sa2229 = 1 and sa2241 = 1; otherwise 0
   inputs: pp1ab nsp6-16 (activates), Nsp5_EPITHELIAL CELL (sa2241) (activates)
   PMID 11907209
- Nsp7_EPITHELIAL CELL (sa2203): level 1 if sa2229 = 1 and sa2241 = 1; otherwise 0
   inputs: pp1ab nsp6-16 (activates), Nsp5_EPITHELIAL CELL (sa2241) (activates)
   PMID 11907209
- Nsp6_Endoplasmic reticulum (sa2204): level 1 if sa2229 = 1 and sa2241 = 1; otherwise 0
   inputs: pp1ab nsp6-16 (activates), Nsp5_EPITHELIAL CELL (sa2241) (activates)
   PMID 11907209
- Nsp15: level 1 if sa2229 = 1 and sa2241 = 1; otherwise 0
   inputs: pp1ab nsp6-16 (activates), Nsp5_EPITHELIAL CELL (sa2241) (activates)
   PMID 11907209
- Nsp14: level 1 if sa2229 = 1 and sa2241 = 1; otherwise 0
   inputs: pp1ab nsp6-16 (activates), Nsp5_EPITHELIAL CELL (sa2241) (activates)
   PMID 11907209
- pp1a Nsp3-11_Endoplasmic reticulum (sa2220): level 1 if sa1789 = 1; otherwise 0
   inputs: pp1a (activates)
   PMID 15564471
- pp1ab Nsp3-16_Endoplasmic reticulum (sa2221): level 1 if sa1790 = 1; otherwise 0
   inputs: pp1ab (activates)
   PMID 15564471
- pp1a Nsp6-11: level 1 if sa2240 = 1; otherwise 0
   inputs: pp1a Nsp3-11_Endoplasmic reticulum (sa2240) (activates)
   PMID 21203998, PMID 15564471
- Nsp3: level 1 if sa2365 = 1 or sa2243 = 1; otherwise 0
   inputs: Nsp3-4_glycosylated_Endoplasmic reticulum (sa2365) (activates), Nsp3-4_glycosylated_Endoplasmic reticulum (sa2243) (activates)
   PMID 15564471, PMID 15564471
- Nsp4: level 1 if sa2365 = 1 or sa2243 = 1; otherwise 0
   inputs: Nsp3-4_glycosylated_Endoplasmic reticulum (sa2365) (activates), Nsp3-4_glycosylated_Endoplasmic reticulum (sa2243) (activates)
   PMID 15564471, PMID 15564471
- pp1ab nsp6-16: level 1 if sa2244 = 1; otherwise 0
   inputs: pp1ab Nsp3-16_Endoplasmic reticulum (sa2244) (activates)
   PMID 21203998, PMID 15564471
- Host translation_phenotype_EPITHELIAL CELL (sa2237): level 1 if sa2216 = 0; otherwise 0
   inputs: Nsp1_EPITHELIAL CELL (sa2216) (inhibits)
   PMID 23035226
- ACE2_EPITHELIAL CELL (sa2238): level 1 if (sa1921 = 1 or sa1537 = 1) and csa368 = 1; otherwise 0
   inputs: ACE2:SPIKE complex_complex_EPITHELIAL CELL (csa368) (activates), FURIN (activates), TMPRSS2 (activates)
   PMID 32142651, PMID 32362314
- pp1a Nsp3-11_Endoplasmic reticulum (sa2240): level 1 if sa2220 = 1; otherwise 0
   inputs: pp1a Nsp3-11_Endoplasmic reticulum (sa2220) (activates)
   PMID 21203998
- Nsp5_EPITHELIAL CELL (sa2241): level 1 if sa2244 = 1; otherwise 0
   inputs: pp1ab Nsp3-16_Endoplasmic reticulum (sa2244) (activates)
   PMID 21203998, PMID 15564471
- Nsp3-4_Endoplasmic reticulum (sa2242): level 1 if sa2244 = 1; otherwise 0
   inputs: pp1ab Nsp3-16_Endoplasmic reticulum (sa2244) (activates)
   PMID 21203998, PMID 15564471
- Nsp3-4_glycosylated_Endoplasmic reticulum (sa2243): level 1 if sa2242 = 1; otherwise 0
   inputs: Nsp3-4_Endoplasmic reticulum (sa2242) (activates)
   PMID 15564471
- pp1ab Nsp3-16_Endoplasmic reticulum (sa2244): level 1 if sa2221 = 1; otherwise 0
   inputs: pp1ab Nsp3-16_Endoplasmic reticulum (sa2221) (activates)
   PMID 21203998
- Orf7a_ER-GOLGI INTERMEDIATE COMPLEX: level 1 if sa1875 = 1; otherwise 0
   inputs: Orf7a_ROUGH ENDOPLASMIC RETICULUM (activates)
   PMID 31226023
- Orf6_ER-GOLGI INTERMEDIATE COMPLEX: level 1 if sa1874 = 1; otherwise 0
   inputs: Orf6_ROUGH ENDOPLASMIC RETICULUM (activates)
   PMID 31226023
- Orf3a_ER-GOLGI INTERMEDIATE COMPLEX: level 1 if sa1873 = 1; otherwise 0
   inputs: Orf3a_ROUGH ENDOPLASMIC RETICULUM (activates)
   PMID 31226023
- Orf8_ER-GOLGI INTERMEDIATE COMPLEX: level 1 if sa1879 = 1; otherwise 0
   inputs: Orf8_ROUGH ENDOPLASMIC RETICULUM (activates)
   PMID 31226023
- Orf9b_ER-GOLGI INTERMEDIATE COMPLEX: level 1 if sa1878 = 1; otherwise 0
   inputs: Orf9b_ROUGH ENDOPLASMIC RETICULUM (activates)
   PMID 31226023
- Orf14_ER-GOLGI INTERMEDIATE COMPLEX: level 1 if sa1877 = 1; otherwise 0
   inputs: Orf14_ROUGH ENDOPLASMIC RETICULUM (activates)
   PMID 31226023
- Orf7b_ER-GOLGI INTERMEDIATE COMPLEX: level 1 if sa1876 = 1; otherwise 0
   inputs: Orf7b_ROUGH ENDOPLASMIC RETICULUM (activates)
   PMID 31226023
- Orf6  (+)ss sgmRNA_rna: level 1 if sa2347 = 1; otherwise 0
   inputs: Orf6 ds sgmRNA_rna (activates)
- Orf3a (+)ss sgmRNA_rna: level 1 if sa2348 = 1; otherwise 0
   inputs: Orf3a ds sgmRNA_rna (activates)
- cellular response to exogenous dsRNA_phenotype: level 1 if sa2205 = 0; otherwise 0
   inputs: Nsp15 (inhibits)
   PMID 28484023
- M (-)ss sgmRNA_rna_DOUBLE-MEMBRANE VESICLE: level 1 if sa2343 = 1; otherwise 0
   inputs: M ds sgmRNA_rna (activates)
- E (-)ss sgmRNA_rna_DOUBLE-MEMBRANE VESICLE: level 1 if sa2344 = 1; otherwise 0
   inputs: E ds sgmRNA_rna (activates)
- S (-)ss sgmRNA_rna_DOUBLE-MEMBRANE VESICLE: level 1 if sa2345 = 1; otherwise 0
   inputs: S ds sgmRNA_rna (activates)
- Orf7a (-)ss sgmRNA_rna_DOUBLE-MEMBRANE VESICLE: level 1 if sa2346 = 1; otherwise 0
   inputs: Orf7a ds sgmRNA_rna (activates)
- Orf6 (-)ss sgmRNA_rna_DOUBLE-MEMBRANE VESICLE: level 1 if sa2347 = 1; otherwise 0
   inputs: Orf6 ds sgmRNA_rna (activates)
- Orf3a (-)ss sgmRNA_rna_DOUBLE-MEMBRANE VESICLE: level 1 if sa2348 = 1; otherwise 0
   inputs: Orf3a ds sgmRNA_rna (activates)
- Orf8 (-)ss sgmRNA_rna_DOUBLE-MEMBRANE VESICLE: level 1 if sa2349 = 1; otherwise 0
   inputs: Orf8 ds sgmRNA_rna (activates)
- Orf9b (-)ss sgmRNA_rna_DOUBLE-MEMBRANE VESICLE: level 1 if sa2350 = 1; otherwise 0
   inputs: Orf9b ds sgmRNA_rna (activates)
- Orf14 (-)ss sgmRNA_rna_DOUBLE-MEMBRANE VESICLE: level 1 if sa2351 = 1; otherwise 0
   inputs: Orf14 ds sgmRNA_rna (activates)
- Orf7b (-)ss sgmRNA_rna_DOUBLE-MEMBRANE VESICLE: level 1 if sa2352 = 1; otherwise 0
   inputs: Orf7b ds sgmRNA_rna (activates)
- (-)ss gRNA_rna_DOUBLE-MEMBRANE VESICLE: level 1 if sa2342 = 1; otherwise 0
   inputs: ds gRNA_rna (activates)
- Orf7b (-)ss sgmRNA_rna_EPITHELIAL CELL: level 1 if sa2328 = 1 and csa410 = 1; otherwise 0
   inputs: (-)ss gRNA_rna_EPITHELIAL CELL (activates), Replication transcription complex_complex_DOUBLE-MEMBRANE VESICLE (csa410) (activates)
   PMID 8830530
- Orf14 (-)ss sgmRNA_rna_EPITHELIAL CELL: level 1 if sa2328 = 1 and csa410 = 1; otherwise 0
   inputs: (-)ss gRNA_rna_EPITHELIAL CELL (activates), Replication transcription complex_complex_DOUBLE-MEMBRANE VESICLE (csa410) (activates)
   PMID 8830530
- Orf9b (-)ss sgmRNA_rna_EPITHELIAL CELL: level 1 if sa2328 = 1 and csa410 = 1; otherwise 0
   inputs: (-)ss gRNA_rna_EPITHELIAL CELL (activates), Replication transcription complex_complex_DOUBLE-MEMBRANE VESICLE (csa410) (activates)
   PMID 8830530
- Orf8 (-)ss sgmRNA_rna_EPITHELIAL CELL: level 1 if sa2328 = 1 and csa410 = 1; otherwise 0
   inputs: (-)ss gRNA_rna_EPITHELIAL CELL (activates), Replication transcription complex_complex_DOUBLE-MEMBRANE VESICLE (csa410) (activates)
   PMID 8830530
- Orf3a (-)ss sgmRNA_rna_EPITHELIAL CELL: level 1 if sa2328 = 1 and csa410 = 1; otherwise 0
   inputs: (-)ss gRNA_rna_EPITHELIAL CELL (activates), Replication transcription complex_complex_DOUBLE-MEMBRANE VESICLE (csa410) (activates)
   PMID 8830530
- Orf6 (-)ss sgmRNA_rna_EPITHELIAL CELL: level 1 if sa2328 = 1 and csa410 = 1; otherwise 0
   inputs: (-)ss gRNA_rna_EPITHELIAL CELL (activates), Replication transcription complex_complex_DOUBLE-MEMBRANE VESICLE (csa410) (activates)
   PMID 8830530
- Orf7a (-)ss sgmRNA_rna_EPITHELIAL CELL: level 1 if sa2328 = 1 and csa410 = 1; otherwise 0
   inputs: (-)ss gRNA_rna_EPITHELIAL CELL (activates), Replication transcription complex_complex_DOUBLE-MEMBRANE VESICLE (csa410) (activates)
   PMID 8830530
- S (-)ss sgmRNA_rna_EPITHELIAL CELL: level 1 if sa2328 = 1 and csa410 = 1; otherwise 0
   inputs: (-)ss gRNA_rna_EPITHELIAL CELL (activates), Replication transcription complex_complex_DOUBLE-MEMBRANE VESICLE (csa410) (activates)
   PMID 8830530
- E (-)ss sgmRNA_rna_EPITHELIAL CELL: level 1 if sa2328 = 1 and csa410 = 1; otherwise 0
   inputs: (-)ss gRNA_rna_EPITHELIAL CELL (activates), Replication transcription complex_complex_DOUBLE-MEMBRANE VESICLE (csa410) (activates)
   PMID 8830530
- M (-)ss sgmRNA_rna_EPITHELIAL CELL: level 1 if sa2328 = 1 and csa410 = 1; otherwise 0
   inputs: (-)ss gRNA_rna_EPITHELIAL CELL (activates), Replication transcription complex_complex_DOUBLE-MEMBRANE VESICLE (csa410) (activates)
   PMID 8830530
- ds gRNA_rna: level 1 if sa2328 = 1 and csa410 = 1; otherwise 0
   inputs: (-)ss gRNA_rna_EPITHELIAL CELL (activates), Replication transcription complex_complex_DOUBLE-MEMBRANE VESICLE (csa410) (activates)
   PMID 22438542
- M ds sgmRNA_rna: level 1 if sa2327 = 1 and csa410 = 1; otherwise 0
   inputs: M (-)ss sgmRNA_rna_EPITHELIAL CELL (activates), Replication transcription complex_complex_DOUBLE-MEMBRANE VESICLE (csa410) (activates)
   PMID 22438542
- E ds sgmRNA_rna: level 1 if sa2326 = 1 and csa410 = 1; otherwise 0
   inputs: E (-)ss sgmRNA_rna_EPITHELIAL CELL (activates), Replication transcription complex_complex_DOUBLE-MEMBRANE VESICLE (csa410) (activates)
   PMID 22438542, PMID 11142
- S ds sgmRNA_rna: level 1 if sa2325 = 1 and csa410 = 1; otherwise 0
   inputs: S (-)ss sgmRNA_rna_EPITHELIAL CELL (activates), Replication transcription complex_complex_DOUBLE-MEMBRANE VESICLE (csa410) (activates)
   PMID 22438542, PMID 11142
- Orf7a ds sgmRNA_rna: level 1 if sa2324 = 1 and csa410 = 1; otherwise 0
   inputs: Orf7a (-)ss sgmRNA_rna_EPITHELIAL CELL (activates), Replication transcription complex_complex_DOUBLE-MEMBRANE VESICLE (csa410) (activates)
   PMID 22438542
- Orf6 ds sgmRNA_rna: level 1 if sa2323 = 1 and csa410 = 1; otherwise 0
   inputs: Orf6 (-)ss sgmRNA_rna_EPITHELIAL CELL (activates), Replication transcription complex_complex_DOUBLE-MEMBRANE VESICLE (csa410) (activates)
   PMID 22438542
- Orf3a ds sgmRNA_rna: level 1 if sa2322 = 1 and csa410 = 1; otherwise 0
   inputs: Orf3a (-)ss sgmRNA_rna_EPITHELIAL CELL (activates), Replication transcription complex_complex_DOUBLE-MEMBRANE VESICLE (csa410) (activates)
   PMID 22438542
- Orf8 ds sgmRNA_rna: level 1 if sa2321 = 1 and csa410 = 1; otherwise 0
   inputs: Orf8 (-)ss sgmRNA_rna_EPITHELIAL CELL (activates), Replication transcription complex_complex_DOUBLE-MEMBRANE VESICLE (csa410) (activates)
   PMID 22438542
- Orf9b ds sgmRNA_rna: level 1 if sa2320 = 1 and csa410 = 1; otherwise 0
   inputs: Orf9b (-)ss sgmRNA_rna_EPITHELIAL CELL (activates), Replication transcription complex_complex_DOUBLE-MEMBRANE VESICLE (csa410) (activates)
   PMID 22438542
- Orf14 ds sgmRNA_rna: level 1 if sa2319 = 1 and csa410 = 1; otherwise 0
   inputs: Orf14 (-)ss sgmRNA_rna_EPITHELIAL CELL (activates), Replication transcription complex_complex_DOUBLE-MEMBRANE VESICLE (csa410) (activates)
   PMID 22438542
- Orf7b ds sgmRNA_rna: level 1 if sa2318 = 1 and csa410 = 1; otherwise 0
   inputs: Orf7b (-)ss sgmRNA_rna_EPITHELIAL CELL (activates), Replication transcription complex_complex_DOUBLE-MEMBRANE VESICLE (csa410) (activates)
   PMID 22438542
- N ds sgmRNA_rna: level 1 if sa2353 = 1 and csa410 = 1; otherwise 0
   inputs: N  (-)ss sgmRNA_rna (activates), Replication transcription complex_complex_DOUBLE-MEMBRANE VESICLE (csa410) (activates)
   PMID 22438542
- N (-)ss sgmRNA_rna: level 1 if sa2354 = 1; otherwise 0
   inputs: N ds sgmRNA_rna (activates)
- Nsp1_EPITHELIAL CELL (sa2216): level 1 if sa1790 = 1; otherwise 0
   inputs: pp1ab (activates)
   PMID 15564471
- Nsp2_EPITHELIAL CELL (sa2217): level 1 if sa1790 = 1; otherwise 0
   inputs: pp1ab (activates)
   PMID 15564471
- Nsp1_EPITHELIAL CELL (sa2356): level 1 if sa1789 = 1; otherwise 0
   inputs: pp1a (activates)
   PMID 15564471
- Nsp2_EPITHELIAL CELL (sa2357): level 1 if sa1789 = 1; otherwise 0
   inputs: pp1a (activates)
   PMID 15564471
- Host translation_phenotype_EPITHELIAL CELL (sa2358): level 1 if sa2356 = 0; otherwise 0
   inputs: Nsp1_EPITHELIAL CELL (sa2356) (inhibits)
   PMID 23035226
- Nsp3-4_Endoplasmic reticulum (sa2359): level 1 if sa2240 = 1; otherwise 0
   inputs: pp1a Nsp3-11_Endoplasmic reticulum (sa2240) (activates)
   PMID 21203998, PMID 15564471
- Nsp10_EPITHELIAL CELL (sa2360): level 1 if sa2224 = 1 and sa2366 = 1; otherwise 0
   inputs: pp1a Nsp6-11 (activates), Nsp5_EPITHELIAL CELL (sa2366) (activates)
   PMID 11907209
- Nsp9_EPITHELIAL CELL (sa2361): level 1 if sa2224 = 1 and sa2366 = 1; otherwise 0
   inputs: pp1a Nsp6-11 (activates), Nsp5_EPITHELIAL CELL (sa2366) (activates)
   PMID 11907209
- Nsp8_EPITHELIAL CELL (sa2362): level 1 if sa2224 = 1 and sa2366 = 1; otherwise 0
   inputs: pp1a Nsp6-11 (activates), Nsp5_EPITHELIAL CELL (sa2366) (activates)
   PMID 11907209
- Nsp7_EPITHELIAL CELL (sa2363): level 1 if sa2224 = 1 and sa2366 = 1; otherwise 0
   inputs: pp1a Nsp6-11 (activates), Nsp5_EPITHELIAL CELL (sa2366) (activates)
   PMID 11907209
- Nsp11: level 1 if sa2224 = 1 and sa2366 = 1; otherwise 0
   inputs: pp1a Nsp6-11 (activates), Nsp5_EPITHELIAL CELL (sa2366) (activates)
   PMID 11907209
- Nsp3-4_glycosylated_Endoplasmic reticulum (sa2365): level 1 if sa2359 = 1; otherwise 0
   inputs: Nsp3-4_Endoplasmic reticulum (sa2359) (activates)
   PMID 15564471
- Nsp5_EPITHELIAL CELL (sa2366): level 1 if sa2240 = 1; otherwise 0
   inputs: pp1a Nsp3-11_Endoplasmic reticulum (sa2240) (activates)
   PMID 21203998, PMID 15564471
- Nsp6_Endoplasmic reticulum (sa2367): level 1 if sa2224 = 1 and sa2366 = 1; otherwise 0
   inputs: pp1a Nsp6-11 (activates), Nsp5_EPITHELIAL CELL (sa2366) (activates)
   PMID 11907209
- N  (-)ss sgmRNA_rna: level 1 if sa2328 = 1 and csa410 = 1; otherwise 0
   inputs: (-)ss gRNA_rna_EPITHELIAL CELL (activates), Replication transcription complex_complex_DOUBLE-MEMBRANE VESICLE (csa410) (activates)
   PMID 8830530
- (-)ss gRNA_rna_EPITHELIAL CELL: level 1 if sa1675 = 1 and csa410 = 1; otherwise 0
   inputs: (+)ss gRNA_rna_EPITHELIAL CELL (sa1675) (activates), Replication transcription complex_complex_DOUBLE-MEMBRANE VESICLE (csa410) (activates)
   PMID 22438542